Reaction: 3-hydroxy-(9Z,12Z)-hexadecadienoyl-CoA = (2E,9Z,12Z)-hexadecatrienoyl-CoA + H2O
Not balanced or not checked.
Compounds:
- 3-hydroxy-(9Z,12Z)-hexadecadienoyl-CoA (MNXM1091797; biggM:3hhd912coa)
- (2E,9Z,12Z)-hexadecatrienoyl-CoA (MNXM1093109; biggM:hd2912coa)
- H2O (WATER; mnx:WATER), H2O, charge 0, SMILES [H]O[H]

The same reaction in each source database:
- BiGG: 3-hydroxy-(9Z,12Z)-hexadecadienoyl-CoA = H2O H2O + (2E,9Z,12Z)-hexadecatrienoyl-CoA

Names: Enoyl-CoA hydratase (16:3(2E,9Z,12Z))

Source identifiers: BiGG ECH163_2E9Z12Z_m
MetaNetX MNXR156065
